Complex: IkappaB kinase complex (IKBKB, CHUK, IKBKAP, NFKBIA, RELA, MAP3K14)
Species: Homo sapiens
Database: CORUM
Functions: canonical NF-kappaB signal transduction; signaling
Purification: coimmunoprecipitation
Reference: PMID 9751059

Subunits (6):
- CHUK (component of inhibitor of nuclear factor kappa B kinase complex): Inhibitor of nuclear factor kappa-B kinase subunit alpha
- ELP1 (elongator acetyltransferase complex subunit 1): Elongator complex protein 1
- IKBKB (inhibitor of nuclear factor kappa B kinase subunit beta): Inhibitor of nuclear factor kappa-B kinase subunit beta
- MAP3K14 (mitogen-activated protein kinase kinase kinase 14): Mitogen-activated protein kinase kinase kinase 14
- NFKBIA (NFKB inhibitor alpha): NF-kappa-B inhibitor alpha
- RELA (RELA proto-oncogene, NF-kB subunit): Transcription factor p65
